# Laminin-321 complex
Organism: Homo sapiens
Complex Portal accession: CPX-1776
Also called: LM-3A21; LM-321; Laminin-7 complex; KS-laminin; LM-7A
Assembly: Heterotrimer.

Major component of basment membranes which binds to cells via a high affinity, cell-surface receptor. Role in the attachment, migration and organization of cells into tissues during embryonic development by interacting with other extracellular matrix components.

Properties: Complex glycoprotein, consisting of three different polypeptide chains (alpha, beta, gamma), which are bound to each other by disulfide bonds into a cross-shaped molecule comprising one long and three short arms with globules at each end.

Gene Ontology: laminin-7 complex (GO:0005612); extracellular matrix structural constituent (GO:0005201); regulation of cell migration (GO:0030334); regulation of embryonic development (GO:0045995); regulation of cell adhesion (GO:0030155)

Components:
1. LAMC1 (Laminin subunit gamma-1, UniProt P11047), 1 copy
2. LAMB2 (Laminin subunit beta-2, UniProt P55268), 1 copy
3. LAMA3 (Laminin subunit alpha-3, UniProt Q16787-1), 1 copy

Evidence: biological system reconstruction evidence based on inference from background scientific knowledge used in manual assertion (ECO:0005547)
References: PMID 17453709